Transcriptome Analysis of Chloris virgata, Which Shows the Fastest Germination and Growth in the Major Mongolian Grassland Plant
Transcriptome Analysis of Chloris virgata, Which Shows the Fastest Germination and Growth in the Major Mongolian Grassland Plant. Byambajav Bolortuya, et al. Front Plant Sci. 2021;12:684987. PMC8275185, F6

Abscisic acid signaling and biosynthesis pathway following Chloris virgata. (A) The possible ABA signaling pathway in C. virgata. PYL, pyrabactin resistance like; ABI, ABA insensitive; SnRK2, sucrose non-fermenting 1 related protein kinase. (B) ABA biosynthesis in C. virgata. ABA synthesis start form carotene by oxidative cleavage reaction. BCH, beta carotenoid hydroxylase; ZEP, zeaxanthin epoxidase; NCED, 9-cis-epoxycratenoid dioxygenase; ABA2, ABA deficient 2; AAO, abscisic aldehyde oxidase. The arrows indicate each steps.

Possible Homo sapiens genes, matched automatically to the figure's text: SFRP4, ABI1, NBPF1, NBPF15, CHN2, NKX2-1, CAVIN2
